Heme
organism not stated, Comparative Toxicogenomics Database, MeSH D006418

Heme binds to protein:
- APP (PMID 16492752)
- HPX (PMID 12042074)

Heme affects the localization of protein:
- BACH1 (PMID 15809329)

Interactions in context:
- [succinylacetone results in decreased activity of ALAD protein] which affects the abundance of Heme (PMID 22859313)
- ALAS2 protein results in increased chemical synthesis of Heme (PMID 16892088)
- APP protein modified form binds to Heme (PMID 25387246)
- [APP protein modified form binds to Heme] promotes the reaction [[Nitrites co-treated with Hydrogen Peroxide] results in increased metabolism of APP protein modified form] (PMID 25387246)
- [APP protein modified form binds to Heme] results in increased susceptibility to [Nitrites co-treated with Hydrogen Peroxide] (PMID 25387246)
- Curcumin results in decreased activity of [Heme binds to APP protein] (PMID 16492752)
- [Heme binds to APP protein] which results in increased oxidation of Dihydroxyphenylalanine (PMID 16492752)
- [Heme binds to APP protein] which results in increased oxidation of Serotonin (PMID 16492752)
- Heme inhibits the reaction [APP protein binds to APP protein] (PMID 23289528)
- [[Heme binds to HPX protein] which results in increased expression of HMOX1 mRNA] which affects the expression of CCS mRNA (PMID 19039664)
- [Heme binds to HPX protein] which affects the expression of HMOX1 (PMID 12042074)
- [Heme binds to HPX protein] which results in increased expression of HMOX1 mRNA (PMID 19039664)
- HMOX1 protein results in increased degradation of Heme (PMID 12783778, 15226216, 15582353)
- [HMOX1 protein results in increased degradation of Heme] which results in increased abundance of Bilirubin (PMID 15226216)
- HMOX1 protein results in increased metabolism of Heme (PMID 12051994, 15803024, 16595661)
- [HMOX1 protein results in increased metabolism of Heme] which results in increased abundance of Biliverdine (PMID 18657588)
- [HMOX1 protein results in increased metabolism of Heme] which results in increased abundance of Iron (PMID 15803024)
- [HMOX1 protein results in increased metabolism of Heme] which results in increased chemical synthesis of Biliverdine (PMID 12051994, 15803024)
- [[HMOX1 protein results in increased metabolism of Heme] which results in increased chemical synthesis of Biliverdine] which results in increased chemical synthesis of Bilirubin (PMID 12051994)
- [HMOX1 protein results in increased metabolism of Heme] which results in increased chemical synthesis of Carbon Monoxide (PMID 15803024)
- HMOX1 protein results in increased oxidation of and results in increased degradation of Heme (PMID 16462769)
- HMOX1 protein results in increased oxidation of Heme (PMID 22659318)
- HMOX1 results in increased degradation of Heme (PMID 14504288)
- [HMOX1 results in increased degradation of Heme] which results in increased chemical synthesis of Biliverdine (PMID 14504288)
- [HMOX1 results in increased degradation of Heme] which results in increased chemical synthesis of Carbon Monoxide (PMID 14504288)
- [HMOX1 results in increased degradation of Heme] which results in increased chemical synthesis of Iron (PMID 14504288)
- HMOX1 results in increased oxidation of Heme (PMID 17018578)
- [Heme binds to HPX protein] which affects the expression of MT1 (PMID 12042074)
- [succinylacetone results in decreased chemical synthesis of Heme] inhibits the reaction [Iron results in increased degradation of IREB2 protein] (PMID 12972033)
- TGFB1 protein results in increased abundance of Heme (PMID 11248690)

Effects on cell and tissue processes:
- [APP protein modified form binds to Heme] promotes the reaction [[Nitrites co-treated with Hydrogen Peroxide] results in increased peptidyl-tyrosine modification] (PMID 25387246)
